Regulon: BirA regulon
Species: Streptococcus suis 05ZYH33
Database: RegPrecise 3
Biological process: Biotin biosynthesis
Effector: Biotin
Regulator family: BirA
Regulator locus tag: SSU05_1625
Regulog: BirA - Streptococcaceae
Regulator type: Transcription factor
Regulation mode: repressor
Size: 1 genes in 1 operons
Method: comparative genomics reconstruction; positions are relative to the first gene's start codon

Regulated operons:
Operon bioY
  Site: TTTGTTAAC-(16)-GATAACAAA at -33 (score 7.8)
  bioY (SSU05_0509): Substrate-specific component BioY of biotin ECF transporter
